# Inflammatory bowel disease (IBD)
KEGG disease H01227
Category: Immune system disease

Inflammatory bowel disease (IBD) is a heterogeneous group of chronic disorders, which includes Crohn's disease and ulcerative colitis. Patients suffer chronically from abdominal pain, diarrhea, bleeding, and malabsorption. In most patients, these disorders are manifested in adolescence or adulthood, however, they may present in infancy and may be inherited as an autosomal recessive trait. It has been reported that mutations in genes encoding the IL10R subunit proteins were found in patients with early-onset enterocolitis, involving hyperinflammatory immune responses in the intestine. Additional genes associated with the disease have been identified.

[Genes]
- (IBD1) NOD2 (nucleotide binding oligomerization domain containing 2)
- (IBD10) ATG16L1 (autophagy related 16 like 1)
- (IBD13) ABCB1 (ATP binding cassette subfamily B member 1)
- (IBD14) IRF5 (interferon regulatory factor 5)
- (IBD17) IL23R (interleukin 23 receptor)
- (IBD19) IRGM (immunity related GTPase M)
- (IBD25) IL10RB (interleukin 10 receptor subunit beta)
- (IBD28) IL10RA (interleukin 10 receptor subunit alpha)
- (IBD29) INAVA (innate immunity activator)
- (IBD30) CARD8 (caspase recruitment domain family member 8)
- (IBD31) IL37 (interleukin 37)
- (IBD32) TLR1 (toll like receptor 1)
- IL10 (interleukin 10)
- MST1 (macrophage stimulating 1)

[Pathways]
- JAK-STAT signaling pathway (hsa04630)
- NOD-like receptor signaling pathway (hsa04621)
- Autophagy - animal (hsa04140)

[Networks]
- TLR signaling (nt06517)
- JAK-STAT signaling (nt06518)
- NLR signaling (nt06521)
- Autophagy (nt06532)

[Disease pathway maps]
- Inflammatory bowel disease (hsa05321)

[Subgroups]
- Crohn's disease
- Ulcerative colitis

[Classification]
- Human diseases in ICD-11 classification > 13 Diseases of the digestive system > Inflammatory bowel diseases > DD70  Crohn disease
- Human diseases in ICD-11 classification > 13 Diseases of the digestive system > Inflammatory bowel diseases > DD71  Ulcerative colitis
- Human diseases in ICD-11 classification > 13 Diseases of the digestive system > Inflammatory bowel diseases > DD72  Indeterminate colitis
- Pathway-based classification of diseases > Signal transduction > nt06518  JAK-STAT signaling
- Pathway-based classification of diseases > Cellular processes > nt06532  Autophagy
- Pathway-based classification of diseases > Immune system > nt06517  TLR signaling
- Pathway-based classification of diseases > Immune system > nt06521  NLR signaling

[Cross-references]
- ICD-11: DD70 DD71 DD72
- MeSH: D015212
- OMIM: 266600 611081 612241 612244 612245 612261 612278 612381 612567 613148 618077 619079 619398 621601

[References]
- Abraham C and Cho JH. Inflammatory bowel disease. N Engl J Med 361:2066-78 (2009) doi:10.1056/NEJMra0804647
- Hugot JP et al. Association of NOD2 leucine-rich repeat variants with susceptibility to Crohn's disease. Nature 411:599-603 (2001) PMID:11385576 [IBD1]
- Kuballa P et al. Impaired autophagy of an intracellular pathogen induced by a Crohn's disease associated ATG16L1 variant. PLoS One 3:e3391 (2008) PMID:18852889 [IBD10]
- Brant SR et al. MDR1 Ala893 polymorphism is associated with inflammatory bowel disease. Am J Hum Genet 73:1282-92 (2003) PMID:14610718 [IBD13]
- Dideberg V et al. An insertion-deletion polymorphism in the interferon regulatory Factor 5 (IRF5) gene confers risk of inflammatory bowel diseases. Hum Mol Genet 16:3008-16 (2007) PMID:17881657 [IBD14]
- Duerr RH et al. A genome-wide association study identifies IL23R as an inflammatory bowel disease gene. Science 314:1461-3 (2006) PMID:17068223 [IBD17]
- Brest P et al. A synonymous variant in IRGM alters a binding site for miR-196 and causes deregulation of IRGM-dependent xenophagy in Crohn's disease. Nat Genet 43:242-5 (2011) PMID:21278745 [IBD19]
- Glocker EO et al. Inflammatory bowel disease and mutations affecting the interleukin-10 receptor. N Engl J Med 361:2033-45 (2009) PMID:19890111 [IBD25 IBD28]
- Yan J et al. An inflammatory bowel disease-risk variant in INAVA decreases pattern recognition receptor-induced outcomes. J Clin Invest 127:2192-2205 (2017) PMID:28436939 [IBD29]
- Mao L et al. Loss-of-function CARD8 mutation causes NLRP3 inflammasome activation and Crohn's disease. J Clin Invest 128:1793-1806 (2018) PMID:29408806 [IBD30]
- Zhang ZZ et al. Homozygous IL37 mutation associated with infantile inflammatory bowel disease. Proc Natl Acad Sci U S A 118:e2009217118 (2021) PMID:33674380 [IBD31]
- Wang Y et al. TLR1 deficiency associates with immune dysregulation and colitis. Proc Natl Acad Sci U S A 123:e2517429123 (2026) PMID:42048460 [IBD32]
- Franke A et al. Sequence variants in IL10, ARPC2 and multiple other loci contribute to ulcerative colitis susceptibility. Nat Genet 40:1319-23 (2008) PMID:18836448 [IL10]
- Goyette P et al. Gene-centric association mapping of chromosome 3p implicates MST1 in IBD pathogenesis. Mucosal Immunol 1:131-8 (2008) PMID:19079170 [MST1]
